Tetrahydrofolate interconversion in Mycoplasma mycoides subsp. mycoides SC (strain CCUG 32753 / NCTC 10114 / PG1)

Class: One-carbon metabolism

Member: Bifunctional protein FolD, gene folD (MSC_0758), UniProt Q6MSL3, EC 1.5.1.5, 3.5.4.9
  (6R)-5,10-methylene-5,6,7,8-tetrahydrofolate + NADP(+) = (6R)-5,10-methenyltetrahydrofolate + NADPH [RHEA:22812]
  (6R)-5,10-methenyltetrahydrofolate + H2O = (6R)-10-formyltetrahydrofolate + H(+) [RHEA:23700]
  Evidence for the pathway: by sequence model
Member: Serine hydroxymethyltransferase, gene glyA (MSC_0894), UniProt Q6MS85, EC 2.1.2.1
  (6R)-5,10-methylene-5,6,7,8-tetrahydrofolate + glycine + H2O = (6S)-5,6,7,8-tetrahydrofolate + L-serine [RHEA:15481]
  Cofactors: pyridoxal 5'-phosphate
  Location: Cytoplasm
  Function: Catalyzes the reversible interconversion of serine and glycine with tetrahydrofolate (THF) serving as the one-carbon carrier. This reaction serves as the major source of one-carbon groups required for the biosynthesis of purines, thymidylate, methionine, and other important biomolecules. Also exhibits THF-independent aldolase activity toward beta-hydroxyamino acids, producing glycine and aldehydes, via a retro-aldol mechanism.
  Evidence for the pathway: by sequence model
